Reaction: 2 reduced [NADPH--hemoprotein reductase] (MNXM1090405) + cucurbitadienol (MNXM5105) + 2 O2 (MNXM735438) = 2 oxidized [NADPH--hemoprotein reductase] (MNXM1090406) + 11-oxocucurbitadienol (MNXM745667) + 3 H2O (WATER)
Not balanced or not checked.
Compounds:
- reduced [NADPH--hemoprotein reductase] (MNXM1090405; rheaG:11964)
- cucurbitadienol (MNXM5105; chebi:62456), C30H50O, charge 0, SMILES CC(C)=CCC[C@@H](C)[C@H]1CC[C@@]2(C)[C@@H]3CC=C4[C@@H](CC[C@H](O)C4(C)C)[C@]3(C)CC[C@]12C
- O2 (MNXM735438; chebi:15379), O2, charge 0, SMILES O=O
- oxidized [NADPH--hemoprotein reductase] (MNXM1090406; rheaG:11965)
- 11-oxocucurbitadienol (MNXM745667; chebi:138973), C30H48O2, charge 0, SMILES CC(C)=CCC[C@@H](C)[C@H]1CC[C@@]2(C)[C@@H]3CC=C4[C@@H](CC[C@H](O)C4(C)C)[C@]3(C)C(=O)C[C@]12C
- H2O (WATER; mnx:WATER), H2O, charge 0, SMILES [H]O[H]

The same reaction in each source database:
- Rhea: cucurbitadienol + 2 reduced [NADPH--hemoprotein reductase] + 2 O2 = 11-oxocucurbitadienol + 2 oxidized [NADPH--hemoprotein reductase] + 3 H2O + 2 H(+)

Names: cucurbitadienol 11-hydroxylase
EC numbers: 1.14.14.71 (cucurbitadienol 11-hydroxylase)
Source identifiers: Rhea 55508
MetaNetX MNXR170518
